Type: protein
Organism: Homo sapiens

Curated causal relations that act on it:
1. aloxistatin (chemical) down-regulates the activity of [this protein] by chemical inhibition.
  Evidence (PMID 32142651; Homo sapiens, HEK-293 cell): Full inhibition was attained when camostat mesylate and E-64d, an inhibitor of CatB/L, were added (Figure 4A; Figure S3B), indicating that SARS-2-S can use both CatB/L as well as TMPRSS2 for priming in these cell lines.

Regulated entity: CTSB
Identifier: P07858
Protein name: Cathepsin B